Type: protein
Organism: Homo sapiens

Targets:
- [this protein] down-regulates DVL1 by binding. PMID 19805045
- [this protein] is a component of APC-c (complex). PMID 16896351

Regulator: ANAPC2
Identifier: Q9UJX6
Protein name: Anaphase-promoting complex subunit 2